BRCC complex

Organism: Homo sapiens

Subunits:
Breast cancer type 1 susceptibility protein (BRCA1, UniProt P38398), EC 6.3.2.-. E3 ubiquitin-protein ligase that specifically mediates the formation of 'Lys-6'-linked polyubiquitin chains and plays a central role in DNA repair by facilitating cellular responses to DNA damage. It is unclear whether it also mediates the formation of other types of polyubiquitin chains. The E3 ubiquitin-protein ligase activity is required for its tumor suppressor function. The BRCA1-BARD1 heterodimer coordinates a diverse range of cellular pathways such as DNA damage repair, ubiquitination and transcriptional regulation to maintain genomic stability. Regulates centrosomal microtubule nucleation. Required for normal cell cycle progression from G2 to mitosis. Required for appropriate cell cycle arrests after ionizing irradiation in both the S-phase and the G2 phase of the cell cycle. Involved in transcriptional regulation of P21 in response to DNA damage. Required for FANCD2 targeting to sites of DNA damage. May function as a transcriptional regulator. Inhibits lipid synthesis by binding to inactive phosphorylated ACACA and preventing its dephosphorylation. Contributes to homologous recombination repair (HRR) via its direct interaction with PALB2, fine-tunes recombinational repair partly through its modulatory role in the PALB2-dependent loading of BRCA2-RAD51 repair machinery at DNA breaks. Component of the BRCA1-RBBP8 complex which regulates CHEK1 activation and controls cell cycle G2/M checkpoints on DNA damage via BRCA1-mediated ubiquitination of RBBP8.
Breast cancer type 2 susceptibility protein (BRCA2, UniProt P51587). Involved in double-strand break repair and/or homologous recombination. Binds RAD51 and potentiates recombinational DNA repair by promoting assembly of RAD51 onto single-stranded DNA (ssDNA). Acts by targeting RAD51 to ssDNA over double-stranded DNA, enabling RAD51 to displace replication protein-A (RPA) from ssDNA and stabilizing RAD51-ssDNA filaments by blocking ATP hydrolysis. Part of a PALB2-scaffolded HR complex containing RAD51C and which is thought to play a role in DNA repair by HR. May participate in S phase checkpoint activation. Binds selectively to ssDNA, and to ssDNA in tailed duplexes and replication fork structures. May play a role in the extension step after strand invasion at replication-dependent DNA double-strand breaks; together with PALB2 is involved in both POLH localization at collapsed replication forks and DNA polymerization activity. In concert with NPM1, regulates centrosome duplication. Interacts with the TREX-2 complex (transcription and export complex 2) subunits PCID2 and DSS1, and is required to prevent R-loop-associated DNA damage and thus transcription-associated genomic instability. Silencing of BRCA2 promotes R-loop accumulation at actively transcribed genes in replicating and non-replicating cells, suggesting that BRCA2 mediates the control of R-loop associated genomic instability, independently of its known role in homologous recombination (PubMed:24896180).
Lys-63-specific deubiquitinase BRCC36 (BRCC3, UniProt P46736), EC 3.4.19.-. Metalloprotease that specifically cleaves 'Lys-63'-linked polyubiquitin chains. Does not have activity toward 'Lys-48'-linked polyubiquitin chains. Component of the BRCA1-A complex, a complex that specifically recognizes 'Lys-63'-linked ubiquitinated histones H2A and H2AX at DNA lesions sites, leading to target the BRCA1-BARD1 heterodimer to sites of DNA damage at double-strand breaks (DSBs). In the BRCA1-A complex, it specifically removes 'Lys-63'-linked ubiquitin on histones H2A and H2AX, antagonizing the RNF8-dependent ubiquitination at double-strand breaks (DSBs). Catalytic subunit of the BRISC complex, a multiprotein complex that specifically cleaves 'Lys-63'-linked ubiquitin in various substrates. Mediates the specific 'Lys-63'-specific deubiquitination associated with the COP9 signalosome complex (CSN), via the interaction of the BRISC complex with the CSN complex.
BRCA1-A complex subunit BRE (BRE, UniProt Q9NXR7). Component of the BRCA1-A complex, a complex that specifically recognizes 'Lys-63'-linked ubiquitinated histones H2A and H2AX at DNA lesions sites, leading to target the BRCA1-BARD1 heterodimer to sites of DNA damage at double-strand breaks (DSBs). The BRCA1-A complex also possesses deubiquitinase activity that specifically removes 'Lys-63'-linked ubiquitin on histones H2A and H2AX. In the BRCA1-A complex, it acts as an adapter that bridges the interaction between BABAM1/NBA1 and the rest of the complex, thereby being required for the complex integrity and modulating the E3 ubiquitin ligase activity of the BRCA1-BARD1 heterodimer. Probably also plays a role as a component of the BRISC complex, a multiprotein complex that specifically cleaves 'Lys-63'-linked ubiquitin. May play a role in homeostasis or cellular differentiation in cells of neural, epithelial and germline origins. May also act as a death receptor-associated anti-apoptotic protein, which inhibits the mitochondrial apoptotic pathway. May regulate TNF-alpha signaling through its interactions with TNFRSF1A; however these effects may be indirect.
DNA repair protein RAD51 homolog 1 (RAD51, UniProt Q06609). Participates in a common DNA damage response pathway associated with the activation of homologous recombination and double-strand break repair. Binds to single and double-stranded DNA and exhibits DNA-dependent ATPase activity. Underwinds duplex DNA and forms helical nucleoprotein filaments. Part of a PALB2-scaffolded HR complex containing BRCA2 and RAD51C and which is thought to play a role in DNA repair by HR. Plays a role in regulating mitochondrial DNA copy number under conditions of oxidative stress in the presence of RAD51C and XRCC3.